Organism: Homo sapiens

Regulation collected from pathway and interaction resources:
AR (Androgen receptor) regulates transcription of [this gene product] [ARACNe-GTEx, HTRIdb, ReMap, DoRothEA confidence C; PMID 20610535]
FOXP3 (Forkhead box protein P3) regulates transcription of [this gene product] [HTRIdb; PMID 20554955]

Intercellular roles and location: intracellular

Target: JAZF1
Identifier: Q86VZ6
Protein name: Juxtaposed with another zinc finger protein 1